Ortholog: protein kinase C substrate 80K-H
KEGG ortholog K08288
Symbol: PRKCSH

Pathways:
* Protein processing in endoplasmic reticulum (map04141)

Diseases:
* Polycystic liver disease (H00545)

Functional classification:
* KEGG Orthology (KO) > Brite Hierarchies > Protein families: signaling and cellular processes > Lectins
* Lectins > P-type lectins

Genes in model organisms:
* Homo sapiens (human): PRKCSH
* Mus musculus (house mouse): Prkcsh
* Drosophila melanogaster (fruit fly): GCS2beta
* Caenorhabditis elegans (nematode): ZK1307.8
* Saccharomyces cerevisiae (budding yeast): GTB1
* Arabidopsis thaliana (thale cress): PSL4
* Rattus norvegicus (rat): Prkcsh
* Danio rerio (zebrafish): prkcsh
* Schizosaccharomyces pombe (fission yeast): gbs1
* Oryza sativa japonica (Japanese rice): OsJ_01291

References:
* Pelletier MF et al. The heterodimeric structure of glucosidase II is required for its activity, solubility, and localization in vivo. Glycobiology 10:815-27 (2000) doi:10.1093/glycob/10.8.815
* Wilkinson BM et al. Yeast GTB1 encodes a subunit of glucosidase II required for glycoprotein processing in the endoplasmic reticulum. J Biol Chem 281:6325-33 (2006) doi:10.1074/jbc.M510455200
